4-(methylsulfinyl)phenol
Homo sapiens, Comparative Toxicogenomics Database, MeSH C044390

Interactions in context:
- CYP1A2 protein results in increased abundance of 4-(methylsulfinyl)phenol analog (PMID 27665777)
- [CYP1A2 protein results in increased oxidation of 3,5-xylenol analog] which results in increased abundance of 4-(methylsulfinyl)phenol analog (PMID 27665777)
- CYP2B6 protein results in increased abundance of 4-(methylsulfinyl)phenol analog (PMID 27665777)
- [CYP2B6 protein results in increased oxidation of 3,5-xylenol analog] which results in increased abundance of 4-(methylsulfinyl)phenol analog (PMID 27665777)
- CYP2C19 protein results in increased abundance of 4-(methylsulfinyl)phenol analog (PMID 27665777)
- [CYP2C19 protein results in increased oxidation of 3,5-xylenol analog] which results in increased abundance of 4-(methylsulfinyl)phenol analog (PMID 27665777)
- CYP2D6 protein results in increased abundance of 4-(methylsulfinyl)phenol analog (PMID 27665777)
- [CYP2D6 protein results in increased oxidation of 3,5-xylenol analog] which results in increased abundance of 4-(methylsulfinyl)phenol analog (PMID 27665777)
